Organism: Plasmodium falciparum 3D7
Source: Malaria Parasite Metabolic Pathways (MPMP)

Proteins in the map:
- E2-subunit BCDH (EC 2.3.1.168): PF3D7_0303700 (lipoamide acyltransferase component of branched-chain alpha-keto acid dehydrogenase complex)
- E2-subunit KDH (EC 2.3.1.61): PF3D7_1320800 (dihydrolipoyllysine-residue succinyltransferase component of 2-oxoglutarate dehydrogenase complex)
- E2-subunit PDH (EC 2.3.1.12): PF3D7_1020800 (dihydrolipoamide acyltransferase component E2)
- H-protein: PF3D7_1132900 (glycine cleavage system H protein)
- lipoate-protein ligase (EC 2.7.7.63): PF3D7_0923600 (lipoate-protein ligase 2); PF3D7_1314600 (lipoate-protein ligase 1)
- lipoate-protein ligase B (EC 2.3.1.181): PF3D7_0823600 (lipoate-protein ligase B, FTO)
- Lipoic acid synthase (EC 2.8.1.8): PF3D7_1344600 (lipoyl synthase)

This is the pathway Lipoic acid metabolism

Category: Biochemistry > Redox Metabolism; Physiology > Common for mitochondrion and apicoplast
